A glycan

Properties:
* Mass: 2292.1
* Composition: (Gal)1 (GlcNAc)8 (Man)3

The glycan described above: (Gal)1 (GlcNAc)8 (Man)3
KEGG glycan G02199
